RHEA:69040: (2S)-2-nitrosobutanedioate + NADPH + O2 + H(+) = 2-nitrobutanedioate + NADP(+) + H2O

Left side:
- (2S)-2-nitrosobutanedioate: CHEBI:180681; formula C4H3NO5, charge -2; SMILES O=N[C@@H](CC(=O)[O-])C(=O)[O-]
- NADPH [NADPH(4−)]: CHEBI:57783; formula C21H26N7O17P3, charge -4; SMILES NC(=O)C1=CN([C@@H]2O[C@H](COP(=O)([O-])OP(=O)([O-])OC[C@H]3O[C@@H](n4cnc5c(N)ncnc54)[C@H](OP(=O)([O-])[O-])[C@@H]3O)[C@@H](O)[C@H]2O)C=CC1
- O2 [dioxygen]: CHEBI:15379; formula O2, charge 0; SMILES O=O
- H(+) [hydron]: CHEBI:15378; formula H, charge 1; SMILES [H+]
Right side:
- 2-nitrobutanedioate: CHEBI:180682; formula C4H3NO6, charge -2; SMILES O=C([O-])C[C@@H](C(=O)[O-])[N+](=O)[O-]
- NADP(+) [NADP(3−)]: CHEBI:58349; formula C21H25N7O17P3, charge -3; SMILES NC(=O)c1ccc[n+]([C@@H]2O[C@H](COP(=O)([O-])OP(=O)([O-])OC[C@H]3O[C@@H](n4cnc5c(N)ncnc54)[C@H](OP(=O)([O-])[O-])[C@@H]3O)[C@@H](O)[C@H]2O)c1
- H2O [water]: CHEBI:15377; formula H2O, charge 0; SMILES O
Reaction SMILES (left to right): O=N[C@@H](CC(=O)[O-])C(=O)[O-].NC(=O)C1=CN([C@@H]2O[C@H](COP(=O)([O-])OP(=O)([O-])OC[C@H]3O[C@@H](N4C=NC5=C4N=CN=C5N)[C@H](OP(=O)([O-])[O-])[C@@H]3O)[C@@H](O)[C@H]2O)C=CC1.O=O.[H+]>>O=C([O-])C[C@@H](C(=O)[O-])[N+](=O)[O-].NC(=O)C1=CC=C[N+]([C@@H]2O[C@H](COP(=O)([O-])OP(=O)([O-])OC[C@H]3O[C@@H](N4C=NC5=C4N=CN=C5N)[C@H](OP(=O)([O-])[O-])[C@@H]3O)[C@@H](O)[C@H]2O)=C1.[H]O[H]
Status: approved, chemically balanced.
Cross-references: MetaCyc RXN-22532; KEGG R12911
Comment: RHEA:69040 part of RHEA:69008

Literature: PMID:26689788, PMID:30120394
